Hemangioblast formation enabled by hoxd4a Drer
GO-CAM causal activity model. Organism: Danio rerio.

Activities:
1. activity of hoxd4a [PMID 32302038]
   is causally upstream of or within hemangioblast cell differentiation [PMID 32302038]

Gene products: hoxd4a